2-acyl-sn-glycero-3-phospho-(1'-sn-glycerol) (cpd40761) in ModelSEED biochemistry

formula C7H13O9PR, charge -1; SMILES *C(=O)O[C@H](CO)COP(=O)([O-])OC[C@@H](O)CO

Synonyms: a 1-lyso-2-acyl-sn-glycero-3-phosphoglycerol; a 1-lysophosphatidylglycerol; a 2-acyl-1-lysophosphatidylglycerol

MetaCyc 1-Lysophosphatidylglycerols, 2-acyl-sn-glycero-3-phosphoglycerol; ChEBI 76528

Formed in:
- H2O + Phosphatidylglycerol <=> Carboxylic acid + 2-acyl-sn-glycero-3-phospho-(1'-sn-glycerol) (rxn56313)
- core oligosaccharide-lipid A (E. coli K-12 core type) (no GlcNAc) + a 1-palmitoyl-2-acyl-phosphatidylglycerol <=> 2-acyl-sn-glycero-3-phospho-(1'-sn-glycerol) + a hepta-acylated core oligosaccharide lipid A (E. coli K-12 type) (rxn60199)